A lipid-related gene of Arabidopsis thaliana (LIPID MAPS Proteome Database).

EC Number: 2.3.1.51
Summary: ACYL-COA:1-ACYLGLYCEROL-3-PHOSPHATE ACYLTRANSFERASE, PUTATIVE SIMILAR TO ACYL-COA:1-ACYLGLYCEROL-3-PHOSPHATE ACYLTRANSFERASE GI:4583544 FROM [BRASSICA NAPUS]
Catalytic Activity: Acyl-CoA + 1-acyl-sn-glycerol 3-phosphate = CoA + 1,2-diacyl-sn-glycerol 3-phosphate. {ECO:0000269 PubMed:15772283}.
Function: Converts lysophosphatidic acid (LPA) into phosphatidic acid by incorporating acyl moiety at the 2 position. Has preference for C-18-CoA substrates compared to C-16-CoA substrates.
Pathway: Phospholipid metabolism; CDP-diacylglycerol biosynthesis; CDP-diacylglycerol from sn-glycerol 3-phosphate: step 2/3.
Similarity: Belongs to the 1-acyl-sn-glycerol-3-phosphate acyltransferase family. {ECO:0000305}.
Subcellular Location: Membrane {ECO:0000305}; Multi-pass membrane protein {ECO:0000305}.
Tissue Specificity: Predominantly expressed in pollen. {ECO:0000269 PubMed:15772283}.
KEGG pathways: Glycerolipid metabolism; Glycerophospholipid metabolism; Metabolic pathways
Reactome pathways: Synthesis of PA
GO function: 1-acylglycerol-3-phosphate O-acyltransferase activity (IDA)
GO process: CDP-diacylglycerol biosynthetic process (IEA)
GO component: integral component of membrane (IEA)
Domains: Phospholipid/glycerol acyltransferase

Together, these records describe LPAT3, 1-acyl-sn-glycerol-3-phosphate acyltransferase 3 (Arabidopsis thaliana).